Organism: Clostridia-3
Source: RegPrecise 3
Regulator type: Transcription factor
Regulation mode: repressor
Genomes: Clostridium bolteae ATCC BAA-613 (2 genes); Clostridiales bacterium 1_7_47_FAA (3 genes)
Most common sites: AACTTGTTTAAACAAGAT, TACTTGTTTAAACAAGAT

Regulated gene orthologs, most conserved first:
- treP (Trehalose-specific PTS system, EIIABC component (EC 2.7.1.69)): 2 of 2 genomes (CLOBOL_05033, Cbac1_010100011695)
- treA (Trehalose-6-phosphate hydrolase (EC 3.2.1.93)): 2 of 2 genomes (CLOBOL_05034, Cbac1_010100011685)

Regulog: TreR - Clostridia-3
Biological process: Trehalose utilization
Effector: Trehalose-6-phosphate
Regulator family: GntR/Others
